Nature and nurture: Confluence of pathway determinism with metabolic and chemical serendipity diversifies Monascus azaphilone pigments
Nature and nurture: Confluence of pathway determinism with metabolic and chemical serendipity diversifies Monascus azaphilone pigments. Wanping Chen, et al. Nat Prod Rep. ;36(4):561-572. PMC6470053, Scheme 9

Red crosses indicate that these reactions are seldom if ever observed.

Possible Homo sapiens genes, matched automatically to the figure's text: HSPB8, TMEM115, EEF1E1, RC3H1
